Relations of Homo sapiens PPP6R2 in PhosphoSitePlus, through Pathway Commons

PPP6R2 has its phosphorylation controlled by CDK1 [PMID 21712546, 21983960, 22617229, 23312004, 23749302, 23911959 and 4 more]; PLK1 [PMID 18669648, 18691976, 19369195, 19664994, 19690332, 20166139 and 14 more].